Solute carrier family 22 member 6 (gene SLC22A6, UniProt Q4U2R8, HMDBP07986, locus 11q12.3); also called Organic anion transporter 1, PAH transporter, Renal organic anion transporter 1, hOAT1, hPAHT, hROAT1

Organism: Homo sapiens
Type: transporter
Location: Cell membrane; Multi-pass membrane protein (Potential)
General function: Involved in ion transmembrane transporter activity
Specific function: Involved in the renal elimination of endogenous and exogenous organic anions. Functions as organic anion exchanger when the uptake of one molecule of organic anion is coupled with an efflux of one molecule of endogenous dicarboxylic acid (glutarate, ketoglutarate, etc). Mediates the sodium-independent uptake of 2,3-dimercapto-1-propanesulfonic acid (DMPS). Mediates the sodium-independent uptake of p- aminohippurate (PAH), ochratoxin (OTA), acyclovir (ACV), 3'-azido- 3-'deoxythymidine (AZT), cimetidine (CMD), 2,4-dichloro- phenoxyacetate (2,4-D), hippurate (HA), indoleacetate (IA), indoxyl sulfate (IS) and 3-carboxy-4-methyl-5-propyl-2- furanpropionate (CMPF), cidofovir, adefovir, 9-(2- phosphonylmethoxyethyl) guanine (PMEG), 9-(2- phosphonylmethoxyethyl) diaminopurine (PMEDAP) and edaravone sulfate. PAH uptake is inhibited by p- chloromercuribenzenesulphonate (PCMBS), diethyl pyrocarbonate (DEPC), sulindac, diclofenac, carprofen, glutarate and okadaic acid. PAH uptake is inhibited by benzothiazolylcysteine (BTC), S-chlorotrifluoroethylcysteine (CTFC), cysteine S-conjugates S-dichlorovinylcysteine (DCVC), furosemide, steviol, phorbol 12-myristate 13-acetate (PMA), calcium ionophore A23187, benzylpenicillin, furosemide, indomethacin, bumetamide, losartan, probenecid, phenol red, urate, and alpha-ketoglutarate
Domains: Sugar_tr (PF00083)

Pathways
Amiloride Action Pathway (SMP00133); Bendroflumethiazide Action Pathway (SMP00090); Blue diaper syndrome (SMP00583); Bumetanide Action Pathway (SMP00088); Chlorothiazide Action Pathway (SMP00078); Chlorthalidone Action Pathway (SMP00122); Cyclothiazide Action Pathway (SMP00103); Cystinuria (SMP00723); Eplerenone Action Pathway (SMP00135); Ethacrynic Acid Action Pathway (SMP00097); Furosemide Action Pathway (SMP00115); Glucose Transporter Defect (SGLT2) (SMP00184); Hartnup Disorder (SMP00189); Hydrochlorothiazide Action Pathway (SMP00100); Hydroflumethiazide Action Pathway (SMP00108); Ibuprofen Action Pathway (SMP00086); Ibuprofen Metabolism Pathway (SMP00590); Iminoglycinuria (SMP00193); Indapamide Action Pathway (SMP00110); Kidney Function (SMP00483); Lysinuric Protein Intolerance (SMP00197); Lysinuric protein intolerance (LPI) (SMP00585); Methyclothiazide Action Pathway (SMP00081); Metolazone Action Pathway (SMP00105); Polythiazide Action Pathway (SMP00080); Quinethazone Action Pathway (SMP00091); Spironolactone Action Pathway (SMP00134); Torsemide Action Pathway (SMP00118); Triamterene Action Pathway (SMP00132); Trichlormethiazide Action Pathway (SMP00121)

Associated metabolites
Calcium; Sodium; Riboflavin (PMID 9880528); Folic acid (PMID 9880528, 9827570); Aspartame (PMID 11669456, 10336520); Cefotiam (PMID 15618660); Doxycycline (PMID 11855680); Ethoxzolamide (PMID 10991988); 4-ene-Valproic acid (PMID 9228014); Piperacillin (PMID 10411577); Grepafloxacin (PMID 9827570); Cidofovir (PMID 10929807, 10462545, 10703662); Trifluridine (PMID 10945832); Ceftazidime (PMID 10411577); Chloramphenicol (PMID 10411577); Cefalotin (PMID 11909604, 12005172, 10411577); Cefotaxime (PMID 11909604, 12005172, 10411577); Tolmetin (PMID 10220563); Cimetidine (PMID 11669456, 14978359, 11961115, 12429554); Vancomycin (PMID 10411577); Caspofungin (PMID 15716364); Foscarnet (PMID 10945832); 5'-Hydroxypiroxicam (PMID 10991954, 11669456, 12130730, 10220563, 10336520); Methotrexate (PMID 9950961, 9880528, 9827570, 12130730, 9228014, 20460822); Cephalexin (PMID 12005172, 10411577, 15618660); Carbenicillin (PMID 10411577); Enalapril (PMID 9880528); 4'-Hydroxydiclofenac (PMID 10991954, 9880528, 10220563); Oxytetracycline (PMID 11855680); Sulindac (PMID 9880528); Cyclothiazide (PMID 10991988); Nafcillin (PMID 10411577); Stavudine (PMID 10945832); 2-Hydroxychlorpropamide (PMID 10854830); E-3179 (PMID 10049739); Fluorescein (PMID 9950961); Furosemide (PMID 12897087, 9887087, 9950961, 10991988); Methazolamide (PMID 10991988); Lamivudine (PMID 10945832); Flurbiprofen (PMID 10991954, 10220563); Adefovir Dipivoxil (PMID 10929807, 10462545, 10703662); Nateglinide (PMID 10854830); Tetracycline (PMID 11855680); Nalidixic Acid (PMID 9228014); Aciclovir (PMID 11861798, 10945832); O-Desmethylnaproxen (PMID 10991954, 10220563); Gentamicin (PMID 10411577); Phenylbutazone (PMID 12130730, 11099697, 10220563); Acetazolamide (PMID 10991988); Carprofen (PMID 9880528); Cinoxacin (PMID 10411577); Diflunisal (PMID 10991954, 10220563); Chlorothiazide (PMID 10991988); Bumetanide (PMID 10049739, 10991988); Didanosine (PMID 10945832); Ethacrynic acid (PMID 9228014); Salicylic acid (PMID 10929807, 12130730, 10049739, 11099697, 10220563); Meclofenamic acid (PMID 10220563); Zalcitabine (PMID 10945832); Aspirin (PMID 10220563); Ganciclovir (PMID 11861798); Ketoprofen (PMID 10929807, 10991954, 12130730, 11099697, 10220563); Glyburide (PMID 10854830); Minocycline (PMID 11855680); Probenecid (PMID 10929807, 10991954, 11426832, 11669456, 12472777, 12130730, 9950961, 10049739, 14978359, 9880528, 11099697, 10336520, 10594788, 11408557, 20460822, 15377641, 11752352); Novobiocin (PMID 19282394); Penicillin G (PMID 11669456, 12130730, 9887087, 9950961, 10411577, 11861777); Norfloxacin (PMID 10411577); Amoxicillin (PMID 10411577); Streptomycin (PMID 10411577); Tolbutamide (PMID 10854830); Cefadroxil (PMID 11909604, 12005172, 10411577); Cloxacillin (PMID 10411577); Ofloxacin (PMID 10411577); Captopril (PMID 9880528); Ceftriaxone (PMID 11909604, 12005172, 10411577); Bromodiphenhydramine (PMID 8309790); Cefamandole (PMID 11909604, 12005172, 10411577); Cefazolin (PMID 11909604, 10411577, 12005172, 15618660); Cefoperazone (PMID 11909604, 12005172, 15618660); Cefradine (PMID 10929807); Cefacetrile (PMID 11909604, 10411577, 12005172, 15618660); N-Desmethylaminopyrine (PMID 10220563); 3-Hydroxymethylantipyrine (PMID 10220563); Cilastatin (PMID 11426832, 14978359); Cyclic AMP (PMID 9228014); Glutaric acid (PMID 10929807, 9950961, 9827570, 12837685); Taurocholic acid (PMID 11408557, 12011098, 9228014); Caprylic acid (PMID 11669456, 10336520); Phorbol 12-myristate 13-acetate; 2,3-Dimercapto-1-propanesulfonic acid; Edaravone; Calcium ionophore

Gene Ontology
Component: membrane part; cell part; intrinsic to membrane; integral to membrane
Function: transporter activity; transmembrane transporter activity; substrate-specific transmembrane transporter activity; ion transmembrane transporter activity
Process: transmembrane transport; ion transport; transport; establishment of localization

References
PMID 15489334, PMID 16554811, PMID 10049739, PMID 9762842, PMID 9887087, PMID 9950961, PMID 10462545, PMID 10964714, PMID 12538807, PMID 14749323, PMID 15145940, PMID 15644426, PMID 15846473, PMID 17038320, PMID 17502342, PMID 15914676, PMID 16164626